A lipid-related gene of Saccharomyces cerevisiae S288c (LIPID MAPS Proteome Database).

EC Number: 6.2.1.1
Biophysicochemical Properties: Kinetic parameters: KM=0.32 mM for acetate {ECO:0000269 PubMed:8910545}; KM=1.4 mM for ATP {ECO:0000269 PubMed:8910545}; Vmax=1.1 umol/min/mg enzyme {ECO:0000269 PubMed:8910545};
Catalytic Activity: ATP + acetate + CoA = AMP + diphosphate + acetyl-CoA.
Function: Catalyzes the production of acetyl-CoA. Provides the acetyl-CoA source for histone acetylation in the nucleus. "Aerobic" isozyme of acetyl-coenzyme A synthetase, which supports growth on nonfermentable carbon sources such as glycerol and ethanol. May be required for assimilation of ethanol and acetate. {ECO:0000269 PubMed:16857587, ECO:0000269 PubMed:8910545}.
Induction: By acetate, acetaldehyde and ethanol. Subject to glucose catabolite repression. Inactivated and degraded after addition of glucose (at protein level). {ECO:0000269 PubMed:8910545, ECO:0000269 PubMed:9252575}.
Similarity: Belongs to the ATP-dependent AMP-binding enzyme family. {ECO:0000305}.
Subcellular Location: Microsome {ECO:0000305}. Cytoplasm. Mitochondrion. Nucleus.
KEGG pathways: Carbon metabolism; Glycolysis / Gluconeogenesis; Methane metabolism
GO function: AMP binding (IEA); ATP binding (IEA); acetate-CoA ligase activity (IDA); acid-ammonia (or amide) ligase activity (IDA)
GO process: acetate fermentation (IMP); acetyl-CoA biosynthetic process (IDA); acetyl-CoA biosynthetic process from acetate (IEA); histone acetylation (IGI)
GO component: cytosol (IDA); endoplasmic reticulum (IEA); mitochondrion (IEA); nucleus (IEA)
Domains: AMP-binding enzyme C-terminal domain; AMP-binding, conserved site; AMP-dependent synthetase/ligase; Acetate-CoA ligase

The entry described above is ACS1, acetate--CoA ligase 1 (Saccharomyces cerevisiae S288c).